Pathway figure: Proteins implicated in neurodegenerative diseases are involved in multiple steps of the miRNA biogenesis pathway
Paper: Non-coding RNA in neural function, disease, and aging. Kirk Szafranski, et al. Front Genet. 2015;6:87. PMC4353379, F2
Possible Drosophila melanogaster genes, matched automatically to the figure's text: drosha, an, fus, AGO1, Atx2
Possible Homo sapiens genes, matched automatically to the figure's text: DROSHA, AN, DGCR8, FUS, AGO1
Possible Mus musculus genes, matched automatically to the figure's text: Drosha, Dgcr8, Fus, Ago1

Caption: Proteins implicated in neurodegenerative diseases are involved in multiple steps of the miRNA biogenesis pathway. TDP-43 and FUS (implicated in ALS and FTLD) interact with Drosha (directly and indirectly respectively) to promote the processing of pri-miRNAs into pre-miRNA. After export, TDP-43 also interacts with dicer to process pre-miRNA into mature miRNA. When miRNA is loaded onto the RISC to be targeted for silencing, it interacts with Ago1. In Drosophila, it was shown that the protein Atx2 (the ortholog of ATXN2, a protein implicated in ALS and SCA2) interacts with Ago1 to promote proper targeting of miRNAs to their mRNA.
